A compound

Properties
* Formula: C12H5Cl5O
* Exact mass: 339.8783
* Mol weight: 342.4325

Name of this compound: 2,2',3,6,6'-Pentachloro-4-biphenylol
KEGG compound C14756

Cross-references
* PubChem: 17395754
* NIKKAJI: J1.871.457D
